Gluconeogenesis, PPP in Methanothermobacter marburgensis str. Marburg
Subsystem of Casini2022 - Methanothermobacter marburgensis Marburg (BioModels MODEL2211290003), a genome-scale metabolic model of Methanothermobacter marburgensis str. Marburg. It holds 2 reactions and 2 genes.

1. FBA: Fructose-bisphosphate aldolase, EC 4.1.2.13
   Glycerone phosphate, Dihydroxyacetone phosphate + D-Glyceraldehyde 3-phosphate, Glyceraldehyde 3-phosphate ⇌ D-Fructose 1,6-bisphosphate, beta-D-Fructose 1,6-bisphosphate  (cytosol)
   Genes: ISG34_01310
   KEGG R01070

2. FBP: Fructose-bisphosphate phosphatase, EC 3.1.3.11
   D-Fructose 1,6-bisphosphate, beta-D-Fructose 1,6-bisphosphate + H2O ⇌ D-Fructose 6-phosphate + Phosphate  (cytosol)
   Genes: ISG34_01310 or ISG34_06230
   KEGG R04780